Pathway: hydrogen sulfide biosynthesis
Organism: Yersinia pestis bv. Antiqua (strain Antiqua)

Class: Sulfur metabolism

Sub-pathway: sulfite from sulfate
Step 1 of 3: Sulfate adenylyltransferase subunit 2, gene cysD (YPA_2777), UniProt Q1C483, EC 2.7.7.4
  sulfate + ATP + H(+) = adenosine 5'-phosphosulfate + diphosphate [RHEA:18133]
  Evidence for the pathway: by sequence model

Sub-pathway: hydrogen sulfide from sulfite (NADPH route)
Step 1 of 1: Sulfite reductase [NADPH] hemoprotein beta-component, gene cysI (YPA_2869), UniProt Q1C3Z1, EC 1.8.1.2
  hydrogen sulfide + 3 NADP(+) + 3 H2O = sulfite + 3 NADPH + 4 H(+) [RHEA:13801]
  Cofactors: siroheme, [4Fe-4S] cluster
  Evidence for the pathway: by sequence model
Step 1 of 1: Sulfite reductase [NADPH] flavoprotein alpha-component, gene cysJ (YPA_2870), UniProt Q1C3Z0, EC 1.8.1.2
  hydrogen sulfide + 3 NADP(+) + 3 H2O = sulfite + 3 NADPH + 4 H(+) [RHEA:13801]
  Cofactors: FAD, FMN
  Evidence for the pathway: by sequence model
